ferroheme a (cpd24016) in ModelSEED biochemistry

formula C49H54FeN4O6, charge -2, mass 854.0; SMILES C=CC1=C(C)C2=[N+]3C1=Cc1c(C)c(CCC(=O)[O-])c4[n]1[Fe-2]31[n]3c(c(C)c([C@@H](O)CC/C=C(\C)CC/C=C(\C)CCC=C(C)C)c3=C2)=CC2=[N+]1C(=C4)C(CCC(=O)[O-])=C2C=O; InChIKey ZZIQSOSBXOSWEE-YQNQVSDJSA-M

MetaCyc CPD-13734

Formed in:
- hydroxyferroheme i <=> H2O + ferroheme a (rxn44421)
- 2 O2 + 2 Donor-H2 + ferroheme o <=> 3 H2O + 2 Acceptor + ferroheme a (rxn45154, EC 1.14.18.M3)
- H2O + 2 Acceptor + ferroheme o <=> ferroheme a + 2 Donor-H2 (rxn58412)